Pathway figure: Contextual Essentiality of Mitochondrial Genes in Cancer
Paper: The Contextual Essentiality of Mitochondrial Genes in Cancer. Luke W. Thomas, et al. Front Cell Dev Biol. 2021;9:695351. PMC8569703, F1
Automatic matches of the figure's words to Homo sapiens gene names (unchecked): SLC25A3, SOD1, PPA2, DHODH, NDUFA2, FXN, COQ2, BCL2L1, SDHC, ISCU, FES, UQCRFS1, CYCS, PC, CS, COX20, MRPS6, CHCHD4, GFER, TFAM, TFB2M, PRODH, TOMM40, TRIAP1, DUT, PTPMT1, LETM1

Caption: Essential NEMGs and their mitochondrial pathway function. Model shows selected NEMGs identified as common essential genes by the DepMap project, and other genome-wide CRISPR-Cas9 deletion screens of cancer cell lines (; ; ; ). For a more comprehensive list of common essential NEMGs (see ). Selected common essential NEMGs are denoted in capital letters and italics. Black arrows denote transport/movement/relationship. Red arrows and red text denote biochemical reactions. Multiple arrow heads denote multiple reactions. I, respiratory complex I; II, respiratory complex II; III, respiratory complex III, IV, respiratory complex IV; V, respiratory complex V; CoQ, Coenzyme Q; c, cytochrome c; PA, phosphatidic acid; CL, cardiolipin; mtDNA, mitochondrial DNA; IMS, intermembrane space; ROS; reactive oxygen species; PPi, inorganic pyrophosphate.
